Ift80: innate immunity interactions
Curated in InnateDB. Organism: Mus musculus.

- Stat4 interacts with Ift80 (transcriptional regulation; Ift80 dna). chromatin immunoprecipitation array, CD4-positive helper T cell, PMID 19710469